# Three prime repair exonuclease 1 (gene TREX1, UniProt Q9NSU2, HMDBP08827, locus 3p21.31); also called 3'-5' exonuclease TREX1, DNase III

Organism: Homo sapiens
EC: 3.1.11.2
Location: Nucleus
General function: Involved in nucleic acid binding
Specific function: Exonuclease with a preference for double stranded DNA with mismatched 3' termini. May play a role in DNA repair

## Associated metabolites
Magnesium

## Gene Ontology
Function: binding; nucleic acid binding

## References
PMID 14702039, PMID 15489334, PMID 18669648, PMID 17081983, PMID 17974005, PMID 19007248, PMID 10393201, PMID 10391904, PMID 11278605, PMID 16845398, PMID 17357087, PMID 17440703, PMID 17660818, PMID 17660820